Reaction class: C1z-C5x:C5a-*:C1x+C1z+O1a-C1x+C1z+O5x
KEGG reaction class RC00607 (atom-type changes at the reaction centre, the different atoms and the matched atoms)

Substrate-product pairs:
  Androstenedione / 17alpha-Hydroxyprogesterone
  Androsterone / 5alpha-Pregnane-3alpha,17alpha-diol-20-one
  Cortisol / 11beta-Hydroxyandrost-4-ene-3,17-dione
  Dehydroepiandrosterone / 17alpha-Hydroxypregnenolone
  11beta-Hydroxyandrost-4-ene-3,17-dione / 21-Deoxycortisol

Reactions:
  17alpha-Hydroxyprogesterone + NADPH + H+ + Oxygen <=> Androstenedione + Acetate + NADP+ + H2O (R08206)
  17alpha-Hydroxypregnenolone + [Reduced NADPH---hemoprotein reductase] + Oxygen <=> Dehydroepiandrosterone + Acetate + [Oxidized NADPH---hemoprotein reductase] + H2O (R08517)
  17alpha-Hydroxyprogesterone + [Reduced NADPH---hemoprotein reductase] + Oxygen <=> Androstenedione + Acetate + [Oxidized NADPH---hemoprotein reductase] + H2O (R08518)
  5alpha-Pregnane-3alpha,17alpha-diol-20-one + [Reduced NADPH---hemoprotein reductase] + Oxygen <=> Androsterone + Acetate + [Oxidized NADPH---hemoprotein reductase] + H2O (R13218)
  21-Deoxycortisol + [Reduced NADPH---hemoprotein reductase] + Oxygen <=> 11beta-Hydroxyandrost-4-ene-3,17-dione + Acetate + [Oxidized NADPH---hemoprotein reductase] + H2O (R13460)

Pathways:
  Steroid hormone biosynthesis (rn00140)
  Metabolic pathways (rn01100)

Orthologs:
  steroid 17alpha-monooxygenase / 17alpha-hydroxyprogesterone deacetylase [EC:1.14.14.19 1.14.14.32] (K00512)
